(9Z,11E)-(13S)-13-Hydroperoxyoctadeca-9,11-dienoic acid
KEGG compound C04717
Also called: (9Z,11E)-(13S)-13-Hydroperoxyoctadeca-9,11-dienoate; 13(S)-HPODE; 13S-Hydroperoxy-9Z,11E-octadecadienoic acid; (9Z,11E,13S)-13-Hydroperoxy-9,11-octadecadienoic acid

Properties
- Formula: C18H32O4
- Exact mass: 312.2301
- Mol weight: 312.44

Reactions
- Linoleate + Oxygen <=> (9Z,11E)-(13S)-13-Hydroperoxyoctadeca-9,11-dienoic acid (R03626, EC 1.13.11.12, 1.13.11.33)
- (9Z,11E)-(13S)-13-Hydroperoxyoctadeca-9,11-dienoic acid <=> (9Z,11E)-12-[(1E)-Hex-1-en-1-yloxy]dodeca-9,11-dienoic acid + H2O (R13321, EC 4.2.1.183)

Pathways
- Linoleic acid metabolism (map00591)
- Metabolic pathways (map01100)

Classification
- Lipids > FA  Fatty acyls > FA01 Fatty Acids and Conjugates > FA0104 Hydroperoxy fatty acids
- Lipids > FA  Fatty acyls > FA02 Octadecanoids > FA0200 Other Octadecanoids

Cross-references
- CAS: 33964-75-9
- PubChem: 7289
- LIPIDMAPS: LMFA02000034
- PDB-CCD: 13S[PDBj]
- NIKKAJI: J293.198B
